Relations between molecules in a Homo sapiens pathway from INOH.
The pairs below are inferred automatically from reactions and complexes. Any citations are for those, not for the pair itself. Where INOH names a whole class, such as kinases, every member is listed, tested or not.

- diglyceride affects PRKCQ [PMID 13678960, 15221855, 15343367].
- Each of RAC1, RAC2, RAC3 changes the state of PRKCQ [PMID 10714681, 11094261].
- VAV1 changes the state of RAC1 [PMID 1372019, 1374684, 1381348, 1652056, 2466336, 2833705 and 385 more]; RAC2 [PMID 7479768, 8990121, 9032261, 10395678, 10847683, 11704860 and 21 more]; RAC3 [PMID 10395678].

Genes (5): PRKCQ, RAC1, RAC2, RAC3, VAV1
Small molecules (1): diglyceride

Pathway: CD4 T cell receptor signaling (through Vav, Rac and JNK cascade ( CD4 T cell receptor signaling (JNK cascade) )